Caption: Depiction of the process of selfish spermatogonial selection in the testis and its consequences for the offspring. The pink oval (left) represents the testis of an aging man in which mutations (represented by X or circles) have occurred randomly during the recurrent rounds of replication required for spermatogenesis. In gray (bottom of the diagram), functionally neutral mutations are not enriched in spermatogonial progenitors and are associated with a very low risk of transmission of individual genetic lesions in the offspring. In purple (top of the diagram), the mutant spermatogonial progenitor carries a ‘strong-effect’ mutation that is associated with overt dysregulation of the RTK/RAS pathway – such as a typical oncogenic mutation. These paternal age-effect mutations confer a strong selective advantage (represented by the thickness of the purple arrow) to the mutant spermatogonial stem cell, leading over time to the formation of large clones and relative enrichment in mutant sperm. Upon germline transmission to the offspring, strong paternal age-effect mutations can cause neonatal lethality or disease phenotypes and are eliminated by purifying selection as affected individuals are unlikely to reproduce. In red and orange (middle part of the diagram), are depicted intermediate scenarios for mutations with milder selective advantage (i.e. mutation of variable penetrance, weak gain-of-function) that are enriched over time in spermatogonial stem cells to a lesser extent (>1- to 100-fold). Unlike the strong effect mutations (purple), mildly pathogenic mutations are potentially transmissible over many generations, contributing to genetic heterogeneity and variable expressivity of disease phenotypes.
Paper: “Selfish spermatogonial selection”: a novel mechanism for the association between advanced paternal age and neurodevelopmental disorders. Anne Goriely, et al. Am J Psychiatry. ;170(6):599-608. PMC4001324, F2
Pathway figure: Depiction of the process of selfish spermatogonial selection in the testis and its consequences for the offspring
